Relations of Homo sapiens THOC3 in Comparative Toxicogenomics Database, through Pathway Commons
Gene-to-gene relations here were derived automatically, often by joining two papers through a shared chemical. They need not mean that one gene acts on the other.

THOC3 has its state changed by ABCC1 [PMID 12018890, 23052202, 26598702]; AQP7 [PMID 11972053, 32406909]; AQP9 [PMID 11972053, 15336539, 16968895, 19100828, 19341753, 23563754 and 3 more]; AS3MT [PMID 28537708, 32406909]; CSF3 [PMID 22940758, 26598702]; CTSL [PMID 23968587, 32406909]; GSTO1 [PMID 16930657, 32406909]; OGA; PNP [PMID 12928150, 19248796, 32406909]; SLC2A1 [PMID 17064664, 26598702]; SLCO1B1 [PMID 16479312, 32406909].
THOC3 is affected by 2-methylcholine [PMID 21179406]; Arsenic Trioxide [PMID 26598702]; N(alpha)-methyl-L-tryptophan [PMID 31054353]; Resveratrol [PMID 23557933]; aflatoxin B1 [PMID 27153756]; all-trans-retinoic acid [PMID 33167477]; arsenite(3-) [PMID 32406909]; bisphenol A [PMID 21786754, 29275510, 30903817]; dicrotophos [PMID 28302478]; doxorubicin [PMID 29803840]; enzyme inhibitor [PMID 23301498]; ivermectin [PMID 32959892]; paracetamol [PMID 29067470]; sodium arsenite [PMID 34032870]; temozolomide [PMID 31758290].
THOC3 is in a complex with G3BP1.